Pathway figure: Visualization of the genes associated with UPR in plants as determined by GeneCAT analysis
Paper: The ER quality control and ER associated degradation machineries are vital for viral pathogenesis. Jeanmarie Verchot. Front Plant Sci. 2014;5:66. PMC3949406, F1
Possible Homo sapiens genes, matched automatically to the figure's text: SKP1, BIK, SEC61A1, CANX, HAPLN1, SLC6A8, RPS20, HSPA1A, HSPA4, PRIM1

Caption: Visualization of the genes associated with UPR in plants as determined by GeneCAT analysis. This is a simple subnetwork example (). The nodes represent genes and the lines represent the relationships between the genes. The genes identified in blue are the query genes. The nearest co-expressed genes are highlighted in green and form a cluster of co-expressed genes based on an analysis of mutual co-expression ranks between the top 50 genes from the list. The bold lines, in this subnetwork, identify those genes that have low mutual ranks according to GeneCAT webtool analysis (; ). Query genes including bZIP60, SKP1, and CRT3 do have lines connecting them to the co-expressed gene network arguing that they are not connected in a manner that is statistically relevant. Thus the evidence that these genes are upregulated early in virus infection could suggest that the virus may be interacting with more than one signaling pathway. Each blue and green labeled node, has a gray box with the name of the gene and its accession highlighted in larger print.
